Reaction: 2-oxoglutarate + O2 + 7-deoxycylindrospermopsin = CO2 + succinate + cylindrospermopsin
Mass and charge balanced.

The same reaction in each source database:
- MetaCyc: 7-deoxycylindrospermopsin + dioxygen + 2-oxoglutarate => cylindrospermopsin + succinate + CO2

Names: 7-deoxycylindrospermopsin hydroxylase
EC numbers: 1.14.11.70 (7-deoxycylindrospermopsin hydroxylase)
Source identifiers: MetaCyc RXN-20448
MetaNetX MNXR164819
